Pathway: chorismate biosynthesis
Organism: Xanthomonas campestris pv. campestris (strain B100)

Class: Metabolic intermediate biosynthesis

Sub-pathway: chorismate from D-erythrose 4-phosphate and phosphoenolpyruvate
Step 3 of 7: 3-dehydroquinate dehydratase, gene aroQ (xcc-b100_0548), UniProt B0RN47, EC 4.2.1.10
  3-dehydroquinate = 3-dehydroshikimate + H2O [RHEA:21096]
  Evidence for the pathway: by sequence model
Step 4 of 7: Shikimate dehydrogenase (NADP(+)), gene aroE (xcc-b100_4141), UniProt B0RXX4, EC 1.1.1.25
  shikimate + NADP(+) = 3-dehydroshikimate + NADPH + H(+) [RHEA:17737]
  Function: Involved in the biosynthesis of the chorismate, which leads to the biosynthesis of aromatic amino acids. Catalyzes the reversible NADPH linked reduction of 3-dehydroshikimate (DHSA) to yield shikimate (SA).
  Evidence for the pathway: by sequence model
Step 6 of 7: 3-phosphoshikimate 1-carboxyvinyltransferase, gene aroA (xcc-b100_2669), UniProt B0RUW1, EC 2.5.1.19
  3-phosphoshikimate + phosphoenolpyruvate => 5-O-(1-carboxyvinyl)-3-phosphoshikimate + phosphate [RHEA:21256]
  Location: Cytoplasm
  Function: Catalyzes the transfer of the enolpyruvyl moiety of phosphoenolpyruvate (PEP) to the 5-hydroxyl of shikimate-3-phosphate (S3P) to produce enolpyruvyl shikimate-3-phosphate and inorganic phosphate.
  Evidence for the pathway: by sequence model
Step 7 of 7: Chorismate synthase, gene aroC (xcc-b100_1611), UniProt B0RR76, EC 4.2.3.5
  5-O-(1-carboxyvinyl)-3-phosphoshikimate = chorismate + phosphate [RHEA:21020]
  Cofactors: FMNH2
  Function: Catalyzes the anti-1,4-elimination of the C-3 phosphate and the C-6 proR hydrogen from 5-enolpyruvylshikimate-3-phosphate (EPSP) to yield chorismate, which is the branch point compound that serves as the starting substrate for the three terminal pathways of aromatic amino acid biosynthesis. This reaction introduces a second double bond into the aromatic ring system.
  Evidence for the pathway: by sequence model
